The yeast MAPK signalling pathways deposited in KEGG
An information-flow-based model with dissipation, saturation and direction for active pathway inference. Xianwen Ren, et al. BMC Syst Biol. 2010;4:72-72. PMC2890502, F2

The yeast MAPK signalling pathways deposited in KEGG []. A. The pheromone-induced yeast MAPK pathway from Ste3 to Ste12. B. The yeast MAPK pathway induced by hypotonic shock from Mid2 to Rlm1. C. The yeast MAPK pathway induced by high osmolarity from Sln1 to Hog1. D. The starvation-induced yeast MAPK pathway from Ras2 to Ste12.

Possible Homo sapiens genes, matched automatically to the figure's text: MID2, CDC42, SIT1, FAR1
